Pathway figure: Differential regulation of the REGG–proteasome pathway by p53/TGFB signalling and mutant p53 in cancer cells
Paper: Differential regulation of the REGγ–proteasome pathway by p53/TGF-β signalling and mutant p53 in cancer cells. Amjad Ali, et al. Nat Commun. 2013 Oct 25;4:2667. PMC3876931, F10
Text mining of the figure suggests these Homo sapiens genes: SMAD3, HDAC1, SIN3A

Caption: A hypothetic model that illustrates (a) both TGF-β and p53 signalling suppress the ubiquitin/ATP-independent REGγ–20Sproteasome pathway via REGγ. Smad3 and p53 proteins negatively regulate REGγ expression through recruitment of its co-repressors. The net output of this mechanism is to prevent the degradation of tumour suppressor proteins and, subsequently, inhibit cancer progression, cell proliferation and decrease drug resistance in cancer cells. (b) Novel GOF of mutant p53: mutant p53 exerts bipartite mechanism to enhance the REGγ–20S proteasome pathway in cancer cells. On one side, mutant p53 binds and recruits p300, a coactivator, and on another side block the recruitment of the Smad3/N-CoR complex formation on REGγ promoter in response to TGF-β. The net gain of this mechanism is to enhance the REGγ–20S proteasome pathway via REGγ in cancer cells to accelerate cancer progression, promote cell proliferation and increase drug resistance during tumour development.
